Pathway figure: Diagrammatic summary of the principal ways by which the Unfolded Protein Response pathway may interact with the mTOR/AKT pathway to modulate protein synthesis within the placenta
Paper: Placental Origins of Chronic Disease. Graham J. Burton, et al. Physiol Rev. 2016 Oct;96(4):1509-1565. PMC5504455, FIGURE 10
Candidate Homo sapiens genes, from OCR of the figure and alias matching: MTOR, EIF2A, EIF4E, EEF2, SCAP

Caption: Diagrammatic summary of the principal ways by which the Unfolded Protein Response pathway may interact with the mTOR/AKT pathway to modulate protein synthesis within the placenta. Both pathways receive input at various levels regarding oxygen and nutrient availability and will influence cell proliferation and growth. See text for details.
